L787257
KEGG compound C11719

[Properties]
* Formula: C17H13ClN2O2S
* Exact mass: 344.0386
* Mol weight: 344.82

[Cross-references]
* PubChem: 13884
* ChEBI: 6338
* NIKKAJI: J2.775.809F
